Leptin and adiponectin activate signaling components that integrate PI3K/Akt, RAS/MAPK, and pAMPK/mTor pathways
Molecular Pathways: Adiponectin and Leptin Signaling in Cancer. Michael N. VanSaun. Clin Cancer Res. ;19(8):1926-1932. PMC3630242, F1

Leptin and adiponectin activate signaling components that integrate PI3K/Akt, RAS/MAPK, and pAMPK/mTor pathways. Green arrows indicate activation of target protein, while red lines indicate inhibitory effects. Leptin stimulation of the long receptor isoform leads to JAK2 phosphorylation and subsequent phosphorylation of tyrosine residues 985 and 1138, which confer PI3K/Akt and STAT3 pathway activation. Leptin stimulation can be prevented with c-reactive peptide, soluble leptin receptor (Ob-Re) or leptin antagonists. Chronic stimulation leads to an increase in SOCS3 which negatively regulates leptin signaling by inhibiting JAK2 activities. Additionally, leptin receptor stimulation activates SHP2 leading to increased Ras/RAF/ERK signaling. Adiponectin receptor 1 (AdipoR1) and receptor 2 (AdipoR2) are preferentially stimulated by the globular (gAdn) and high molecular weight (HMW Adn) oligomers of adiponectin respectively, although both receptors respond with lower affinity to other adiponectin oligomers. Serum levels of adiponectin can be increased through thiazolidinediones or fenofibrates, while the receptor levels can be increased with rosiglitazone or exercise. Adiponectin receptors associate with adaptor protein APPL1 to activate AMPK and PPAR alpha. Adiponectin can antagonize leptin mediated proliferation through activation of phosphatase PTP1B, leading to inhibition of JAK2, dephosphorylation of STAT3, and dephosphorylation of ERK1/2; as well as phosphatase PP2A to decrease phosphor-Akt. Adiponectin also inhibits leptin action through increased AMPK inhibition on mTORC1 directly as well as indirectly through TSC2. Metformin additionally antagonizes leptin action through activation of AMPK. Adiponectin activation also leads to modulation of NFkB, TP53, eNOS, ACC, and ceramidase activity; yet direct antagonism of leptin through these mediators is unclear. Ultimate outcome for a particular pathway in cancer is highly dependent upon genetic integrity and deficiencies in key regulatory mediators will dictate which pathway will dominate.

Text mining of the figure suggests these Homo sapiens genes: CRP, ADIPOR2, ADIPOR1, APPL1, JAK2, IRS1, IRS2, SOCS3, PTEN, PPARA, TP53, CCND1, TSC2, JUN, FOS, PPA2
